MNXR206766: reaction in the MetaNetX namespace

Reaction: gama-tocopheroxyl radical + H2O = 8alpha-hydroxy-gama-tocopherone
Not balanced or not checked.
Compounds:
- gama-tocopheroxyl radical (MNXM1372795; vmhM:CE7047), C28H47O2, charge 0, SMILES CC1=C(C)C(=O)C=C2CCC(C)(CCCC(C)CCCC(C)CCCC(C)C)O[C]21
- H2O (WATER; mnx:WATER), H2O, charge 0, SMILES [H]O[H]
- 8alpha-hydroxy-gama-tocopherone (MNXM1560462; vmhM:CE7101), C28H48O3, charge 0, SMILES CC1=C(C)C2(O)OC(C)(CCCC(C)CCCC(C)CCCC(C)C)CCC2=CC1=O

The same reaction in each source database:
- VMH RE3636C: Water + gama-tocopheroxyl radical => h + 8alpha-hydroxy-gama-tocopherone
